Pathway figure: Key enzymes in the glycolytic, pentose phosphate, pyruvate, and UDP-N-acetyl-galactosamine pathways are upregulated in the in vivo Giardia foci
Paper: Transcriptomic Profiling of High-Density Giardia Foci Encysting in the Murine Proximal Intestine. Jonathan K. Pham, et al. Front Cell Infect Microbiol. 2017;7:227. PMC5450421, F4
Text mining of the figure suggests these Homo sapiens genes: PGD, GPI, MAL

Caption: Key enzymes in the glycolytic, pentose phosphate, pyruvate, and UDP-N-acetyl-galactosamine pathways are upregulated in the in vivo Giardia foci. Diagrammatic representation of differentially expressed enzymes associated with in vivo Giardia energy and biosynthetic pathways. Red shading denotes increased expression of in vivo relative to in vitro transcripts, and blue shading denotes decreased expression. White shading indicates no significant differential expression between in vivo foci and in vitro (TYDK) transcriptomes. Oxygen concentrations associated with different branches of the pyruvate metabolic pathway are noted (Lindmark, ). The enzyme abbreviations, names, GiardiaDB (GL50803) ORFIDs, and Enzyme Commission numbers are: Glycolysis: ACYP, acylphosphatase (7871), EC 3.6.1.7; ENO, enolase (11118), EC 4.2.1.11; FBA, fructose-bisphosphate aldolase (11043), EC 4.1.2.13; GAPDH, glyceraldehyde-3-phosphate dehydrogenase (17043), EC 1.2.1.12; GPI, glucose-6-phosphate isomerase (9115), EC 5.3.1.9; GCK, glucokinase (8826), EC 2.7.1.2; PFK, phosphofructokinase (14993), EC 2.7.1.90; PGAM, phosphoglycerate mutase (8822), EC 5.4.2.1; PGK, phosphoglycerate kinase (90872), EC 2.7.2.3; PGM, phosphoglucomutase (17254), EC 5.4.2.2; PK, pyruvate kinase (17143,3206),EC 2.7.1.40; POD, pyruvate:orthophosphate dikinase (9909), EC 2.7.9.1; TPI, triose phosphate isomerase (93938), EC 5.3.1.1. Pyruvate metabolism: ATA, aspartate transaminase (91056), EC 2.6.1.1; FeADH, Fe-alcohol dehydrogenase (3861, 3593) EC 1.1.1.1; ACoAS, acetyl-CoA synthetase (13608); AAT, alanine aminotransferase (12150, 16353), EC 2.6.1.2; biADH (bifunctional alcohol/aldehyde dehydrogenase E (93358), EC 1.1.1.1; GDH, NADP-specific glutamate dehydrogenase (21942) EC 1.4.1.3, 1.4.1.4; Fd, ferredoxin (9662, 27266,10329); HYD, hydrogenase (6304), EC 1.12.7.2; MAL, malic enzyme (14285), EC 1.1.1.38; MDH, malate dehydrogenase (3331), EC 1.1.1.37; PEPCK, phosphoenolpyruvate carboxykinase (10623), EC 4.1.1.32; PFOR, pyruvate:ferredoxin oxidoreductase (17063, 114609); Pentose Phosphate Pathway (PPP): G6PD-6PGL, glucose-6-phosphate-1-dehydrogenase (8682), EC 1.1.1.49; PGD, phosphogluconate dehydrogenase (14759), EC 1.1.1.44; UDP-N-acetylgalactosamine (GalNac) biosynthetic pathway: GNPDA, glucosamine-6-phosphate deaminase (8245), EC 3.5.99.6; GNPNAT, glucosamine 6-phosphate N-acetyltransferase (14651), EC 2.3.1.4; PGM3, phosphoacetylglucosamine mutase (16069), EC 5.4.2.10; UAE, UDP-N-acetylglucosamine 4-epimerase (7982), EC 5.1.3.2; UAP, UDP-N-acetylglucosamine diphosphorylase (16217), EC 2.7.7.23. Arginine Dihydrolase Pathway: ADI, arginine deiminase (112103), EC 3.5.3.6; ARG-S, arginyl-tRNA synthetase (10521), EC 6.1.1.19; CK, carbamate kinase (16453), EC 2.7.2.2; NOS, nitric oxide synthase (91252), EC 1.14.13.39; OCD, ornithine cyclodeaminase (2452), EC 4.3.1.12; OCT, ornithine carbamoyltransferase (10311), EC 2.1.3.3; ODC, ornithine decarboxylase (94582), EC4.1.1.17; PRO-S, prolyl-tRNAsynthetase (15983), EC 6.1.1.15.
